Organism: Homo sapiens

Ligands in cell-cell communication lists:
- DSCAML1 (Cell adhesion molecule DSCAML1): listed by NicheNet v2

Receptor: AQP9
Protein name: Aquaporin-9